Caption: Tentative biodegradation pathway for poly(butylene adipate-co-terephthalate) (PBAT) in aerobic conditions. PBAT is enzymatically hydrolyzed by extracellular enzymes—namely, PBAT hydrolase, cutinases, esterases, and lipases—to its monomer constituents of terephthalic acid, 1,4-butanediol, and adipic acid. Terephthalic acid is broken down into protocatechuate, which is further metabolized to pyruvic acid, and acetyl-CoA units. 1,4-butanediol is oxidized to 4-hydroxybutyrate and subsequently to succinyl-CoA units. Adipic enters the tricarboxylic acid (TCA) cycle by conversion to adipyl-CoA, which is later metabolized through the tricarboxylic acid (TCA) cycle to produce energy, thereby releasing CO2 and water. Adapted from [,].
Paper: Biodegradation of Biodegradable Polymers in Mesophilic Aerobic Environments. Anibal Bher, et al. Int J Mol Sci. 2022 Oct;23(20):12165. PMC9603655, F22
Pathway figure: Biodegradation of Biodegradable Polymers in Mesophilic Aerobic Environments
